SynGO synapse annotation of Nefl
Organism: Mus musculus
Type: Gene Ontology causal activity model
Rationale: Authors do not address the specific role of alpha-internexin but of neurofilaments, which are heteropolimers made up of NFL, NFM, NFH and alpha-internexin. They investigate the role of neurofilaments by creating a triple knockout mouse by knocking out alpha-internexin, NFH and NFL and address the role of these proteins in synaptic transmission. Tetanic stimulation of Schaffer-collateral pathway in slices induced LTP of fEPSPs in control but not knockout conditions, which suggest a role of these protein in synaptic transmission. Although this is not a direct confirmation of the function of alpha-internexin, the function of this protein is redundant with the function of neurofilaments.. Experimental description: From supplementary information: "Adult male or female mice of the C57BL/6J-rich strain, aged 3 - 12 months were used in all experiments"
Gene products: Nefl

Annotated activities:
1. structural constituent of postsynaptic intermediate filament cytoskeleton, enabled by Nefl [PMID 25869803]
   occurs in: Schaffer collateral - CA1 synapse [PMID 25869803]